One subsystem of OptFlux repository model iCyp752, a genome-scale metabolic model of an organism that the file does not name: 2 reactions.
The model file names no subsystems; reactions are grouped by the subsystem or pathway that their identifiers have in BiGG, VMH, KEGG or MetaCyc, so a group may be only a fragment of its pathway.

1. glycerol transport via diffusion (extracellular to periplasm)
   Glycerol [extracellular] <=> Glycerol [periplasm]

2. glycerol transport via diffusion reversible
   Glycerol [cytosol] <=> Glycerol [periplasm]

Subsystem: glycerol degradation I